Regulated entity: PCDHGA12
Type: protein
Organism: Homo sapiens
Identifier: O60330
Protein name: Protocadherin gamma-A12

Curated causal relations that act on it:
- PCDHA10 (Protocadherin alpha-10) up-regulates the activity of PCDHGA12 by binding.
  Evidence (PMID 16697637; Homo sapiens, central nervous system): The clustered protocadherins comprise the largest subfamily of the cadherin superfamily and are predominantly expressed in the nervous system. Pcdh-alpha proteins interact with beta1-integrin to promote cell adhesion. They also form oligomers with Pcdh-gamma proteins at the same membrane sites.
- PCDHA2 (Protocadherin alpha-2) up-regulates the activity of PCDHGA12 by binding.
  Evidence (PMID 16697637; Homo sapiens): The clustered protocadherins comprise the largest subfamily of the cadherin superfamily and are predominantly expressed in the nervous system. Pcdh-alpha proteins interact with beta1-integrin to promote cell adhesion. They also form oligomers with Pcdh-gamma proteins at the same membrane sites.